Atovaquone
KEGG compound C06835
Also called: Acuvel; Wellvone; Mepron

Properties
  Formula: C22H19ClO3
  Exact mass: 366.1023
  Mol weight: 366.8375

Comment
  Same as: D00236

Cross-references
  CAS: 95233-18-4
  PubChem: 9053
  PDB-CCD: AOQ[PDBj]
  NIKKAJI: J389.528I
